A tailoring enzyme of natural product biosynthesis.

Reaction 1: other. Transfers glutamine to 5'-aminopseudouridine in pseudouridimycin pathway.
  NC[C@H]1O[C@@H](c2c[nH]c(=O)[nH]c2=O)[C@H](O)[C@@H]1O => NC(=O)CC[C@H](N)C(=O)NC[C@H]1O[C@@H](c2c[nH]c(=O)[nH]c2=O)[C@H](O)[C@@H]1O (Converts 5'-aminopseudouridine to glutamine-5'-aminopseudouridine) [intermediate]
  reaction SMARTS: [#7:1]-[#6:2]/[#6@@:3]1-[#6@@:8](\[#8:9])-[#6@@:6](\[#8:7])-[#6@:5](/[#6:10]2:[#6:16](=[#8:17]):[#7:15]:[#6:13](=[#8:14]):[#7:12]:[#6:11]:2)-[#8:4]-1>>[#7]\[#6@](-[#6](-[#7:1]-[#6:2]/[#6@@:3]1-[#6@@:8](\[#8:9])-[#6@@:6](\[#8:7])-[#6@:5](/[#6:10]2:[#6:16](=[#8:17]):[#7:15]:[#6:13](=[#8:14]):[#7:12]:[#6:11]:2)-[#8:4]-1)=[#8])-[#6]-[#6]-[#6](=[#8])-[#7]
  evidence: Knock-out studies; doi:10.1016/j.chembiol.2018.02.008

References: doi:10.1016/j.chembiol.2018.02.008

The enzyme is PumK, Carboxylate-amine ligase (MITE MITE0000098; uniprot UPI000D1FFAB8, genpept AVT42380.1).